Melanin-concentrating hormone
KEGG compound C16030
Also called: MCH

Properties:
  Sequence: Asp Phe Asp Met Leu Arg Cys Met Leu Gly Arg Val Tyr Arg Pro Cys Trp Gln Val (Disulfide bridge: 7-16)
  Type: Peptide
  Organism: Homo sapiens

Classification:
  Compounds with biological roles > Hormones and transmitters > Peptide hormones > Melanin-concentrating hormone
  Bioactive peptides > Neuropeptides > Feeding-related peptide

Cross-references:
  CAS: 67382-96-1
  PubChem: 47205340
  ChEBI: 80254
  NIKKAJI: J632.363D
